Type: synthetic organic, approved drug

Targets:
- fibroblast growth factor receptor 1 [FGFR1] (inhibitor, inhibition; pIC50 7.0; human)
- fibroblast growth factor receptor 2 [FGFR2] (inhibitor, inhibition; pIC50 7.0; human)
- fibroblast growth factor receptor 3 [FGFR3] (inhibitor, inhibition; pIC50 7.0; human)

Ligand: pemigatinib